MNXR138538: L amino acid ligase Ala Ala

Reaction: 2 L-alanine (MNXM1105732) + ATP (MNXM3) = Ala Ala (MNXM1364011) + ADP (MNXM40333) + phosphate (MNXM9)
Not balanced or not checked.

The same reaction in each source database:
- BiGG LAAL5 (L amino acid ligase Ala Ala): ADP C10H12N5O10P2 + H+ + Phosphate + Ala Ala C6H12N2O3 = 2 L-Alanine + ATP C10H12N5O13P3
